nonane
Rattus norvegicus, Comparative Toxicogenomics Database, MeSH C017573

Nonane results in increased expression of protein:
- Ccl2, Il1a, Tnf (PMID 15451557)
- Il6 (PMID 19152832)

Nonane results in increased expression of protein modified form:
- Pomc, Tac1 (PMID 19152832)

Nonane results in increased degradation of protein:
- Nfkbia (PMID 15451557)

Nonane results in increased activity of protein:
- Rela (PMID 15451557)
